Pathway: L-methionine biosynthesis via de novo pathway
Organism: Nitrosomonas eutropha (strain DSM 101675 / C91 / Nm57)

Class: Amino-acid biosynthesis

Sub-pathway: O-succinyl-L-homoserine from L-homoserine
Step 1 of 1: Homoserine O-succinyltransferase, gene metXS (Neut_0528), UniProt Q0AIM3, EC 2.3.1.46
  L-homoserine + succinyl-CoA = O-succinyl-L-homoserine + CoA [RHEA:22008]
  Location: Cytoplasm
  Function: Transfers a succinyl group from succinyl-CoA to L-homoserine, forming succinyl-L-homoserine.
  Evidence for the pathway: by sequence model
